Sakmann2000_SodiumCurrent_ModelC (BioModels MODEL1006230020)

Publication: PMID 11073887

This a model from the article:
Distribution of a persistent sodium current across the ventricular wall in guinea pigs.
Sakmann BF, Spindler AJ, Bryant SM, Linz KW, Noble D. Circ Res 2000 Nov 10;87(10):910-4 11073887 ,
Abstract:
A tetrodotoxin-sensitive persistent sodium current, I(pNa), was found in guinea pig ventricular myocytes by whole-cell patch clamping. This current was characterized in cells derived from the basal left ventricular subendocardium, midmyocardium, and subepicardium. Midmyocardial cells show a statistically significant (P<0.05) smaller I(pNa) than subendocardial and subepicardial myocytes. There was no significant difference in I(pNa) current density between subepicardial and subendocardial cells. Computer modeling studies support a role of this current in the dispersion of action potential duration across the ventricular wall.
This model was taken from the CellML repository and automatically converted to SBML.
The original model was: Sakmann BF, Spindler AJ, Bryant SM, Linz KW, Noble D. (2000) - version=1.0
The original CellML model was created by:
Penny Noble
The University of Oxford


Rules and equations
- d(V_membrane)/dt = (-1) / Cm * (i_Stim + i_K1 + i_to + i_Kr + i_Ks + i_NaK + i_Na + i_b_Na + i_p_Na + i_Ca_L_Na_cyt + i_Ca_L_Na_ds + i_NaCa_cyt + i_NaCa_ds + i_Ca_L_Ca_cyt + i_Ca_L_Ca_ds + i_Ca_L_K_cyt + i_Ca_L_K_ds + i_b_Ca)
- d(xr)/dt = (xr_inf - xr) / tau_xr
- d(xs)/dt = (xs_inf - xs) / tau_xs
- d(m)/dt = alpha_m * (1 - m) - beta_m * m
- d(h)/dt = alpha_h * (1 - h) - beta_h * h
- d(d)/dt = speed_d * (alpha_d * (1 - d) - beta_d * d)
- d(f)/dt = speed_f * (alpha_f * (1 - f) - beta_f * f)
- d(f2)/dt = 1 - 1 * (Ca_i_L_type_Ca_channel_f2_gate / (Km_f2 + Ca_i_L_type_Ca_channel_f2_gate) + f2)
- d(f2ds)/dt = R_decay * (1 - (Ca_ds_L_type_Ca_channel_f2ds_gate / (Km_f2ds + Ca_ds_L_type_Ca_channel_f2ds_gate) + f2ds))
- d(s)/dt = alpha_s * (1 - s) - beta_s * s
- d(r)/dt = 333 * (1 / (1 + exp((-(V_transient_outward_current_r_gate + 4)) / 5)) - r)
- d(ActFrac)/dt = PrecFrac * SpeedRel * ActRate - ActFrac * SpeedRel * InactRate
- d(ProdFrac)/dt = ActFrac * SpeedRel * InactRate - SpeedRel * 1 * ProdFrac
- d(Na_i)/dt = (-1) / (1 * V_i * F) * (i_Na + i_p_Na + i_b_Na + 3 * i_NaK + 3 * i_NaCa_cyt + i_Ca_L_Na_cyt + i_Ca_L_Na_ds)
- d(K_i)/dt = (-1) / (1 * V_i * F) * (i_K1 + i_Kr + i_Ks + i_Ca_L_K_cyt + i_Ca_L_K_ds + i_to - 2 * i_NaK)
- d(Ca_i_intracellular_calcium_concentration)/dt = (-1) / (2 * 1 * V_i * F) * (i_Ca_L_Ca_cyt + i_b_Ca - 2 * i_NaCa_cyt) + Ca_ds_intracellular_calcium_concentration * V_ds_ratio * Kdecay + i_rel * V_rel_ratio / V_i_ratio - Ca_Calmod - Ca_Trop - i_up
- d(Ca_ds_intracellular_calcium_concentration)/dt = (-1) * i_Ca_L_Ca_ds / (2 * 1 * V_ds_ratio * V_i * F) - Ca_ds_intracellular_calcium_concentration * Kdecay
- d(Ca_up)/dt = V_i_ratio / V_up_ratio * i_up - i_trans
- d(Ca_rel)/dt = V_up_ratio / V_rel_ratio * i_trans - i_rel
- d(Ca_Calmod)/dt = alpha_Calmod * Ca_i_intracellular_calcium_concentration * (Calmod - Ca_Calmod) - beta_Calmod * Ca_Calmod
- d(Ca_Trop)/dt = alpha_Trop * Ca_i_intracellular_calcium_concentration * (Trop - Ca_Trop) - beta_Trop * Ca_Trop
- i_Stim = {stim_amplitude if time >= stim_start and time <= stim_end and time - stim_start - floor((time - stim_start) / stim_period) * stim_period <= stim_duration; otherwise 0}
- E_Na = R * T / F * ln(Na_o / Na_i)
- E_K = R * T / F * ln(K_o / K_i)
- E_Ks = R * T / F * ln((K_o + P_kna * Na_o) / (K_i + P_kna * Na_i))
- E_Ca = 0.5 * R * T / F * ln(Ca_o / Ca_i_intracellular_calcium_concentration)
- E_mh = R * T / F * ln((Na_o + 0.12 * K_o) / (Na_i + 0.12 * K_i))
- i_K1 = g_K1 * K_o / (K_o + K_mk1) * (V_membrane - E_K) / (1 + exp((V_membrane - E_K - 10) * F * 1.5 / (R * T)))
- g_Kr = Cm * 9.9926 * sqrt(K_o / 5.4)
- i_Kr = g_Kr * xr * 1 / (1 + exp((V_membrane + 9) / 22.4)) * (V_membrane - E_K)
- xr_inf = 1 / (1 + exp((-(V_rapid_delayed_rectifier_potassium_current_xr_gate + 21.5)) / 7.5))
- tau_xr = 0.001 / (0.00138 * (V_rapid_delayed_rectifier_potassium_current_xr_gate + 14.2) / (1 - exp((-0.123) * (V_rapid_delayed_rectifier_potassium_current_xr_gate + 14.2))) + 0.00061 * (V_rapid_delayed_rectifier_potassium_current_xr_gate + 38.9) / (exp(0.145 * (V_rapid_delayed_rectifier_potassium_current_xr_gate + 38.9)) - 1))
- g_Ks = Cm * 25.3
- i_Ks = g_Ks * xs^2 * (V_membrane - E_Ks)
- xs_inf = 1 / (1 + exp((-(V_slow_delayed_rectifier_potassium_current_xs_gate - 1.5)) / 16.7))
- tau_xs = 0.001 / (7.19e-05 * (V_slow_delayed_rectifier_potassium_current_xs_gate + 30) / (1 - exp((-0.148) * (V_slow_delayed_rectifier_potassium_current_xs_gate + 30))) + 0.000131 * (V_slow_delayed_rectifier_potassium_current_xs_gate + 30) / (exp(0.0687 * (V_slow_delayed_rectifier_potassium_current_xs_gate + 30)) - 1))
- g_Na = nachanneldensity * Cm * gnachannel * (1.26 / (1 + proton / (1000 * 2.5119e-06)) + 0.34) / 1.58
- i_Na = g_Na * m^3 * h * (V_membrane - E_mh)
- E0_m = V_fast_sodium_current_m_gate + 41
- alpha_m = {2000 if abs(E0_m) < delta_m; otherwise 200 * E0_m / (1 - exp((-0.1) * E0_m))}
- beta_m = 8000 * exp((-0.056) * (V_fast_sodium_current_m_gate + 66))
- shifth = 32.7 / (1 + proton / 1000 / 2.5119e-06) - 32.18
- alpha_h = 20 * exp((-0.125) * (V_fast_sodium_current_h_gate + 75 - shifth))
- beta_h = 2000 / (1 + 320 * exp((-0.1) * (V_fast_sodium_current_h_gate + 75 - shifth)))
- i_p_Na = Cm * 1000000 * g_pna * (V_membrane - 51.371) / (1 + exp((-(V_membrane + 53.9271)) / 7.4751)) / 1000
- i_b_Na = g_bna * (V_membrane - E_Na)
- i_Ca_L_Ca_cyt = (1 - FrICa) * 4 * P_Ca_L * d * f * f2 * (V_membrane - 50) * F / (R * T) / (1 - exp((-(V_membrane - 50)) * F * 2 / (R * T))) * (Ca_i_intracellular_calcium_concentration * exp(100 * F / (R * T)) - Ca_o * exp((-(V_membrane - 50)) * F * 2 / (R * T)))
- i_Ca_L_K_cyt = (1 - FrICa) * P_CaK * P_Ca_L * d * f * f2 * (V_membrane - 50) * F / (R * T) / (1 - exp((-(V_membrane - 50)) * F / (R * T))) * (K_i * exp(50 * F / (R * T)) - K_o * exp((-(V_membrane - 50)) * F / (R * T)))
- i_Ca_L_Na_cyt = (1 - FrICa) * P_CaNa * P_Ca_L * d * f * f2 * (V_membrane - 50) * F / (R * T) / (1 - exp((-(V_membrane - 50)) * F / (R * T))) * (Na_i * exp(50 * F / (R * T)) - Na_o * exp((-(V_membrane - 50)) * F / (R * T)))
- i_Ca_L_Ca_ds = FrICa * 4 * P_Ca_L * d * f * f2ds * (V_membrane - 50) * F / (R * T) / (1 - exp((-(V_membrane - 50)) * F * 2 / (R * T))) * (Ca_i_intracellular_calcium_concentration * exp(100 * F / (R * T)) - Ca_o * exp((-(V_membrane - 50)) * F * 2 / (R * T)))
- i_Ca_L_K_ds = FrICa * P_CaK * P_Ca_L * d * f * f2ds * (V_membrane - 50) * F / (R * T) / (1 - exp((-(V_membrane - 50)) * F / (R * T))) * (K_i * exp(50 * F / (R * T)) - K_o * exp((-(V_membrane - 50)) * F / (R * T)))
- i_Ca_L_Na_ds = FrICa * P_CaNa * P_Ca_L * d * f * f2ds * (V_membrane - 50) * F / (R * T) / (1 - exp((-(V_membrane - 50)) * F / (R * T))) * (Na_i * exp(50 * F / (R * T)) - Na_o * exp((-(V_membrane - 50)) * F / (R * T)))
- i_Ca_L = i_Ca_L_Ca_cyt + i_Ca_L_K_cyt + i_Ca_L_Na_cyt + i_Ca_L_Ca_ds + i_Ca_L_K_ds + i_Ca_L_Na_ds
- E0_d = V_L_type_Ca_channel_d_gate + 24 - 5
- alpha_d = {120 if abs(E0_d) < 0.0001; otherwise 30 * E0_d / (1 - exp((-E0_d) / 7.2))}
- beta_d = {120 if abs(E0_d) < 0.0001; otherwise 12 * E0_d / (exp(E0_d / (2.5 * 7.2)) - 1)}
- E0_f = V_L_type_Ca_channel_f_gate + 34
- alpha_f = {25 if abs(E0_f) < delta_f; otherwise 6.25 * E0_f / (exp(E0_f / 5.1) - 1)}
- beta_f = 12 / (1 + exp((-1) * (V_L_type_Ca_channel_f_gate + 34) / 5.1))
- i_b_Ca = g_bca * (V_membrane - E_Ca)
- i_to = g_to * (g_tos + s * (1 - g_tos)) * r * (V_membrane - E_K)
- alpha_s = 0.033 * exp((-V_transient_outward_current_s_gate) / 17)
- beta_s = 33 / (1 + exp((-0.125) * (V_transient_outward_current_s_gate + 10)))
- i_NaK = i_NaK_max * K_o / (K_mK + K_o) * Na_i / (K_mNa + Na_i)
- i_NaCa_cyt = (1 - FRiNaCa) * k_NaCa * (exp(gamma * (n_NaCa - 2) * V_membrane * F / (R * T)) * Na_i^n_NaCa * Ca_o - exp((gamma - 1) * (n_NaCa - 2) * V_membrane * F / (R * T)) * Na_o^n_NaCa * Ca_i_intracellular_calcium_concentration) / ((1 + d_NaCa * (Ca_i_intracellular_calcium_concentration * Na_o^n_NaCa + Ca_o * Na_i^n_NaCa)) * (1 + Ca_i_intracellular_calcium_concentration / 0.0069))
- i_NaCa_ds = FRiNaCa * k_NaCa * (exp(gamma * (n_NaCa - 2) * V_membrane * F / (R * T)) * Na_i^n_NaCa * Ca_o - exp((gamma - 1) * (n_NaCa - 2) * V_membrane * F / (R * T)) * Na_o^n_NaCa * Ca_ds_intracellular_calcium_concentration) / ((1 + d_NaCa * (Ca_ds_intracellular_calcium_concentration * Na_o^n_NaCa + Ca_o * Na_i^n_NaCa)) * (1 + Ca_ds_intracellular_calcium_concentration / 0.0069))
- i_NaCa = i_NaCa_cyt + i_NaCa_ds
- K_1 = K_cyca * K_xcs / K_srca
- K_2 = Ca_i_intracellular_calcium_concentration + Ca_up * K_1 + K_cyca * K_xcs + K_cyca
- i_up = Ca_i_intracellular_calcium_concentration / K_2 * alpha_up - Ca_up * K_1 / K_2 * beta_up
- i_trans = 50 * (Ca_up - Ca_rel)
- VoltDep = exp(0.08 * (V_membrane - 40))
- CaiReg = Ca_i_intracellular_calcium_concentration / (Ca_i_intracellular_calcium_concentration + K_m_Ca_cyt)
- CadsReg = Ca_ds_intracellular_calcium_concentration / (Ca_ds_intracellular_calcium_concentration + K_m_Ca_ds)
- RegBindSite = CaiReg + (1 - CaiReg) * CadsReg
- ActRate = 0 * VoltDep + 500 * RegBindSite^2
- InactRate = 60 + 500 * RegBindSite^2
- SpeedRel = {5 if V_membrane < -50; otherwise 1}
- PrecFrac = 1 - ActFrac - ProdFrac
- i_rel = ((ActFrac / (ActFrac + 0.25))^2 * K_m_rel + K_leak_rate) * Ca_rel
- V_Cell = 3.14159 * (radius / 1000)^2 * length / 1000
- V_i_ratio = 1 - V_e_ratio - V_up_ratio - V_rel_ratio
- V_i = V_Cell * V_i_ratio

Parameters
V_membrane (V) = -89.1374; R = 8314.47; T = 310; F = 96485.3; Cm = 0.000161; stim_start = 0.1; stim_end = 9; stim_period = 1; stim_duration = 0.003; stim_amplitude = -2; P_kna = 0.03; K_mk1 = 10
g_K1 = 0.2; xr = 1.98e-05; V_rapid_delayed_rectifier_potassium_current_xr_gate (V); time_rapid_delayed_rectifier_potassium_current_xr_gate (time); xs = 0.0381477; V_slow_delayed_rectifier_potassium_current_xs_gate (V); time_slow_delayed_rectifier_potassium_current_xs_gate (time); nachanneldensity = 1075; gnachannel = 20; m = 0.0026891; V_fast_sodium_current_m_gate (V); time_fast_sodium_current_m_gate (time)
delta_m = 1e-05; h = 0.987311; proton = 3.98e-05; V_fast_sodium_current_h_gate (V); time_fast_sodium_current_h_gate (time); g_pna = 0.0029; g_bna = 0.0006; P_Ca_L = 0.11; P_CaK = 0.002; P_CaNa = 0.01; Km_f2 = 100000; Km_f2ds = 0.001
R_decay = 20; FrICa = 1; d = 0.000144; V_L_type_Ca_channel_d_gate (V); time_L_type_Ca_channel_d_gate (time); speed_d = 3; f = 0.999999; V_L_type_Ca_channel_f_gate (V); time_L_type_Ca_channel_f_gate (time); speed_f = 0.3; delta_f = 0.0001; f2 = 0.254433
Ca_i_L_type_Ca_channel_f2_gate (Ca_i); V_L_type_Ca_channel_f2_gate (V); time_L_type_Ca_channel_f2_gate (time); f2ds = 0.929219; Ca_ds_L_type_Ca_channel_f2ds_gate (Ca_ds); V_L_type_Ca_channel_f2ds_gate (V); time_L_type_Ca_channel_f2ds_gate (time); g_bca = 0.00025; g_to = 0.005; g_tos = 0; s = 0.735236; V_transient_outward_current_s_gate (V)
time_transient_outward_current_s_gate (time); r = 0; V_transient_outward_current_r_gate (V); time_transient_outward_current_r_gate (time); i_NaK_max = 0.7; K_mK = 1; K_mNa = 40; k_NaCa = 0.00012; n_NaCa = 3; d_NaCa = 0; gamma = 0.5; FRiNaCa = 0.001
K_cyca = 0.0003; K_xcs = 0.4; K_srca = 0.5; alpha_up = 0.4; beta_up = 0.03; K_leak_rate = 0.05; K_m_rel = 250; K_m_Ca_cyt = 0.0005; K_m_Ca_ds = 0.01; ActFrac = 0.0101647; ProdFrac = 0.958446; Na_o = 140
Na_i = 5.66337; Ca_o = 2; K_o = 4; K_i = 138.796; Ca_i_intracellular_calcium_concentration (Ca_i) = 5.44e-05; Ca_ds_intracellular_calcium_concentration (Ca_ds) = 0.0018991; Ca_up = 0.762502; Ca_rel = 0.736809; Ca_Calmod = 0.0018544; Ca_Trop = 0.0012852; Calmod = 0.02; Trop = 0.05
alpha_Calmod = 100000; beta_Calmod = 50; alpha_Trop = 100000; beta_Trop = 200; radius = 12; length = 74; V_ds_ratio = 0.1; V_rel_ratio = 0.1; V_e_ratio = 0.4; V_up_ratio = 0.01; Kdecay = 10